Drug: Phenindamine tartrate (USAN)
KEGG drug D02148
Also called: Nolahist (TN)

[Properties]
* Formula: C19H19N. C4H6O6
* Exact mass: 411.1682
* Mol weight: 411.4477

[Efficacy]
* Antiallergic, H1 receptor antagonist

[Targets]
* HRH1

[Pathways of the targets]
* Calcium signaling pathway (hsa04020)
* Neuroactive ligand-receptor interaction (hsa04080)

[Interactions]
* Drug interaction

[Class]
* Anti-allergic agent
* DG01557  Histamine receptor antagonist
* DG01482  Histamine receptor H1 antagonist

[Classification]
* Anatomical Therapeutic Chemical (ATC) classification > R RESPIRATORY SYSTEM > R06 ANTIHISTAMINES FOR SYSTEMIC USE > R06A ANTIHISTAMINES FOR SYSTEMIC USE > R06AX Other antihistamines for systemic use > R06AX04 Phenindamine
* Target-based classification of drugs > G Protein-coupled receptors > Rhodopsin family > Histamine > H1-receptor > Phenindamine

[Comment]
* ATC code: R06AX04
* Chemical structure group: DG01110

[Cross-references]
* CAS: 569-59-5
* PubChem: 7849209
* LigandBox: D02148
* NIKKAJI: J1.590.362G
